Module M21: allantoin catabolic process
Bacillus subtilis subsp. subtilis str. 168, Abasy Atlas

Enriched processes: allantoin catabolic process (GO:0000256, q = 1.2e-03); purine nucleobase metabolic process (GO:0006144, q = 5.4e-11); hypoxanthine catabolic process (GO:0009114, q = 5.1e-09); urate catabolic process (GO:0019628, q = 1.2e-03); urea catabolic process (GO:0043419, q = 2.3e-05)
Method: natural decomposition of the regulatory network into locally independent modules

Genes:
- allB
- alsT: amino acid carrier protein AlsT
- glnA: glutamine synthetase
- glnR: MerR family transcriptional regulator
- guaD: guanine deaminase
- pucA: xanthine dehydrogenase subunit A
- pucB: purine catabolism protein PucB
- pucC: xanthine dehydrogenase subunit C
- pucD: xanthine dehydrogenase subunit D
- pucE: xanthine dehydrogenase subunit E
- pucF
- pucG: purine catabolism protein PucG
- pucI: allantoin permease
- pucJ: uric acid permease PucJ
- pucK: uric acid permease PucK
- pucL: urate oxidase with peroxide reductase N-terminal domain
- pucM: 5-hydroxyisourate hydrolase
- pucR: purine catabolism regulatory protein
- ureA: urease subunit gamma
- ureB: urease subunit beta
- ureC: urease subunit alpha
